Organism: Micromonospora echinospora (Micromonospora purpurea)

Sub-pathway: 2-deoxystreptamine from D-glucose 6-phosphate
Step 1 of 4: 2-deoxy-scyllo-inosose synthase, gene gtmA, UniProt Q70KD0, EC 4.2.3.124
  D-glucose 6-phosphate = 2-deoxy-L-scyllo-inosose + phosphate [RHEA:33071]
  Cofactors: NAD(+), Co(2+)
Step 2 of 4: L-glutamine:2-deoxy-scyllo-inosose aminotransferase, gene gntA, UniProt Q6QVU4, EC 2.6.1.100, 2.6.1.101
  2-deoxy-L-scyllo-inosose + L-glutamine = 2-deoxy-scyllo-inosamine + 2-oxoglutaramate [RHEA:34147]
  3-amino-2,3-dideoxy-scyllo-inosose + L-glutamine = 2-deoxystreptamine + 2-oxoglutaramate [RHEA:34151]
  Cofactors: pyridoxal 5'-phosphate
Step 3 of 4: 2-deoxy-scyllo-inosamine dehydrogenase, gene gacH, UniProt Q70KF0, EC 1.1.1.329
  2-deoxy-scyllo-inosamine + NADP(+) = 3-amino-2,3-dideoxy-scyllo-inosose + NADPH + H(+) [RHEA:33879]
  2-deoxy-scyllo-inosamine + NAD(+) = 3-amino-2,3-dideoxy-scyllo-inosose + NADH + H(+) [RHEA:33883]
  Cofactors: Zn(2+)
Step 4 of 4: Putative L-glutamine:3-amino-2,3-dideoxy-scyllo-inosose aminotransferase, gene gtmD, UniProt Q70KD4, EC 2.6.1.101
  3-amino-2,3-dideoxy-scyllo-inosose + L-glutamine = 2-deoxystreptamine + 2-oxoglutaramate [RHEA:34151]
  Cofactors: pyridoxal 5'-phosphate
  Function: Catalyzes the transamination of 3-amino-2,3-dideoxy-scyllo-inosose (amino-DOI) into 2-deoxystreptamine (DOS).

Pathway: 2-deoxystreptamine biosynthesis (metabolic intermediate biosynthesis) in Micromonospora echinospora (Micromonospora purpurea).
